L-proline biosynthesis in Sulfurimonas denitrificans (strain ATCC 33889 / DSM 1251) (Thiomicrospira denitrificans (strain ATCC 33889 / DSM 1251))

Class: Amino-acid biosynthesis

Sub-pathway: L-glutamate 5-semialdehyde from L-glutamate
Step 2 of 2: Gamma-glutamyl phosphate reductase, gene proA (Suden_0792), UniProt Q30SG0, EC 1.2.1.41
  L-glutamate 5-semialdehyde + phosphate + NADP(+) = L-glutamyl 5-phosphate + NADPH + H(+) [RHEA:19541]
  Location: Cytoplasm
  Evidence for the pathway: by sequence model
